Relations of Homo sapiens NCOR1 in PANTHER, through Pathway Commons
The pairs below are inferred automatically from reactions and complexes. Any citations are for those, not for the pair itself.

NCOR1 is in a complex with HTT; SIN3A [PMID 10049357, 11013263]; SIN3B.